Sap30bp: innate immunity interactions
Curated in InnateDB. Organism: Mus musculus.

- Tet2 interacts with Sap30bp (physical association). coimmunoprecipitation, dendritic cell, bone marrow, PMID 26287468